Ortholog: EEF1A lysine methyltransferase 1
KEGG ortholog K22855
Symbol: EEF1AKMT1, EFM5
EC: 2.1.1.-

## Functional classification
- KEGG Orthology (KO) > Brite Hierarchies > Protein families: genetic information processing > Translation factors
- Translation factors > Eukaryotic type > Elongation factors > Elongation associated factors

## Genes in model organisms
- Homo sapiens (human): EEF1AKMT1
- Mus musculus (house mouse): Eef1akmt1
- Drosophila melanogaster (fruit fly): CG9154
- Caenorhabditis elegans (nematode): M142.8
- Saccharomyces cerevisiae (budding yeast): EFM5
- Arabidopsis thaliana (thale cress): AT3G58470
- Rattus norvegicus (rat): Eef1akmt1
- Danio rerio (zebrafish): eef1akmt1
- Oryza sativa japonica (Japanese rice): 4334118

## References
- Hamey JJ et al. Novel N-terminal and Lysine Methyltransferases That Target Translation Elongation Factor 1A in Yeast and Human. Mol Cell Proteomics 15:164-76 (2016) PMID:26545399
